EC 3.4.21.103: physarolisin (BRENDA)
Reaction: Milk clotting activity. Preferential cleavage of Gly8-/-Ser in B chain of insulin most rapidly, followed by Leu11!Val, Cys(SO3H)19-/-Gly and Phe24-/-Phe. No action on Ac-Phe-Tyr(I)2.
Class: Hydrolases > Acting on peptide bonds (peptidases) > Serine endopeptidases
Synonyms: EC 3.4.23.27, EC 3.4.23.6, physarolisin, physarolisin I, physarolysin II, Physarum aspartic proteinase, proteinase, Dictyostelium discoideum aspartic, proteinase, Dictyostelium discoideum aspartic, E, proteinase, Physarum flavicomum aspartic, proteinase, Physarum polycephalum acid

Protein:
- Physarum polycephalum [Murakami-Murofushi 1990, Murakami-Murofushi 1995, Nishii 2003a, Nishii 2003b, Nishii 2009]
- closely similar enzyme; Physarum flavicomum [Henney 1983]
- proteinase E, closely similar enzyme; Dictyostelium discoideum [North 1984]
- Q8MZS4; Physarum polycephalum [Murakami-Murofushi 2004]

Natural substrates and products:
- involved in general protein degradation within the lysosomes of Dictyostelium discoideum; Dictyostelium discoideum [North 1984]

Substrates and products:
- activates trypsinogen; Dictyostelium discoideum [North 1984]
- derivatives of basic amino acids and related peptides (proteinase E); Physarum polycephalum [Murakami-Murofushi 1990]
- in the combinatorial chromogenic peptide Lys-Pro-X-Glu-P1*Nph-X-Leu, the enzyme prefers specifically Nle (100%), Asp (86%), Leu (84%), Glu (78%), and Ala (66%) in decreasing order of relative activity at the P1 position and the rate varies over 100fold between the most preferred Nle (100%) and the least preferred Pro (0.7%); Physarum polycephalum [Nishii 2009]
- no hydrolysis of hemoglobin, casein, azocoll and Ala-Ala-Phe-7-amido-4-methylcoumarin; Physarum polycephalum [Nishii 2003b]
- not: N-acetyl-N-phenylalanyl-3,5-diiodo-L-tyrosine; Physarum polycephalum [Murakami-Murofushi 1990]
- small hydrophobic residues are preferred at the P1' position, Ile for the P3 position and/or Gln in the P2' position are not optimal for the enzyme; Physarum polycephalum [Nishii 2009]
- azocasein + H2O -> ?; Physarum flavicomum [Henney 1983]
- bovine albumin + H2O -> ?; Dictyostelium discoideum [North 1984]
- casein + H2O -> ?; Dictyostelium discoideum [North 1984]
- Cytochrome c + H2O -> ?; Dictyostelium discoideum [North 1984]
- Glucagon + H2O -> ?; Physarum polycephalum [Nishii 2003b]
- Hemoglobin + H2O -> ?; Physarum polycephalum [Murakami-Murofushi 1995, Murakami-Murofushi 2004]
- Hemoglobin + H2O -> Hydrolyzed hemoglobin; Physarum polycephalum, Dictyostelium discoideum, Physarum flavicomum [Murakami-Murofushi 1990, North 1984, Henney 1983]
- hide powder azure + H2O -> ?; Dictyostelium discoideum [North 1984]
- histone + H2O -> ?; Dictyostelium discoideum [North 1984]
- insulin B chain + H2O -> ?; Physarum polycephalum [Murakami-Murofushi 2004]
- KPIEFF(NO2)RL + H2O -> ?; Physarum polycephalum [Nishii 2003b]
- Lys-Pro-Ile-Glu-Phe-(4-nitro)Phe-Arg-Leu + H2O -> Lys-Pro-Ile-Glu-Phe + (4-nitro)Phe-Arg-Leu; Physarum polycephalum [Murakami-Murofushi 1990]
- Lys-Pro-Ile-Glu-Phe-(4-nitrophenyl)Arg-Leu + H2O -> Lys-Pro-Ile-Glu-Phe + (4-nitrophenyl)Arg-Leu; Physarum polycephalum [Murakami-Murofushi 2004]
- ovalbumin + H2O -> ?; Dictyostelium discoideum [North 1984]
- oxidized insulin B + H2O -> ?; Physarum polycephalum [Nishii 2003b]
- oxidized insulin B chain + H2O -> ? (the major cleavage sites are Gly8-Ser9, Leu11-Val12, Cys19-Gly20, Gly20-Glu21, and Phe24-Phe25); Physarum polycephalum [Nishii 2009]
- Oxidized insulin B-chain + H2O -> Hydrolyzed insulin B-chain (major cleavage sites: Gly8-Ser9 (most susceptible), Leu11-Val12, Cysteic acid19-Gly20 and Phe24-Phe25); Physarum polycephalum [Murakami-Murofushi 1990]
- Substance P + H2O -> ?; Physarum polycephalum [Nishii 2003b]

Inhibitors (-):
- no inhibition by 0.01 mM pepstatin, 10 mM Ala-Ala-Phe-CH2Cl, 0.2 mM diazoacetyl-DL-norleucine methyl ester, 10 mM EDTA or 10 mM EGTA; Physarum polycephalum [Nishii 2003b]
- not: 1,2-epoxy-3-(4-nitrophenoxy)propane; Physarum polycephalum [Murakami-Murofushi 1990]
- DAN (in the presence of cupric ions); Physarum polycephalum [Murakami-Murofushi 2004]
- DFP; Physarum polycephalum [Murakami-Murofushi 2004]
- DFP (strong); Physarum polycephalum [Nishii 2003a]
- Diazoacetyl-D,L-norleucine methyl ester (in presence of Cu2+); Physarum polycephalum [Murakami-Murofushi 1990]
- Diazoacetyl-DL-norleucine methyl ester; Physarum polycephalum [Nishii 2003a]
- Diazoacetyl-DL-norleucine methyl ester (0.042 mg/ml, 95% inhibition); Physarum polycephalum [Murakami-Murofushi 1995]
- diisopropyl fluorophosphate (23% inhibition by 0.5 mM, 76% inhibition by 10 mM); Physarum polycephalum [Nishii 2003b]
- pepstatin; Physarum flavicomum [Henney 1983]
- pepstatin (not); Physarum polycephalum, Dictyostelium discoideum [Murakami-Murofushi 1990, North 1984]
- PMSF (10 mM, 21% inhibition); Physarum polycephalum [Murakami-Murofushi 1995]
- SH-reagents; Physarum flavicomum [Henney 1983]
- tosyl-L-Leu-chloromethylketone (10 mM, 18% inhibition); Physarum polycephalum [Murakami-Murofushi 1995]

Localisation:
- intracellular; Physarum polycephalum [Murakami-Murofushi 1990, Murakami-Murofushi 1995]
- lysosome; Physarum flavicomum [Henney 1983]

Source tissue:
- plasmodium; Physarum polycephalum [Murakami-Murofushi 1995]

Post-translational modification:
- glycoprotein; Dictyostelium discoideum [North 1984]
- glycoprotein (the heavy chain contains a carbohydrate moiety composed of 7 residues mannose, 5 glucosamine, 1 fucose and 1 glucose); Physarum polycephalum [Murakami-Murofushi 1990]
- glycoprotein (the heavy chain, but not the light chain is glycosylated. One molecule of native enzyme contains about 7 residues of mannose, 5 residues of glucosamine, and 1 residue each of fucose and glucose); Physarum polycephalum [Murakami-Murofushi 1995]

Subunits:
- x * 58000; Dictyostelium discoideum [North 1984]
- dimer (1 * 31000 + 1 * 23000, SDS-PAGE, gel filtration); Physarum polycephalum [Murakami-Murofushi 2004]
- dimer (1 * 31000 + 1 * 23000, the heavy and the light chain are cross-linked by disulfide bonds, SDS-PAGE); Physarum polycephalum [Murakami-Murofushi 1995]
- dimer (1 * 31000 + 1 * 23000, the two chains are cross-linked by disulfide bond(s), SDS-PAGE under reducing and nonreducing conditions); Physarum polycephalum [Murakami-Murofushi 1990]

Molecular weight:
- 23000 Da (1 * 31000 + 1 * 23000, SDS-PAGE, gel filtration); Physarum polycephalum [Murakami-Murofushi 2004]
- 23000 Da (1 * 31000 + 1 * 23000, the heavy and the light chain are cross-linked by disulfide bonds, SDS-PAGE); Physarum polycephalum [Murakami-Murofushi 1995]
- 23000 Da (1 * 31000 + 1 * 23000, the two chains are cross-linked by disulfide bond(s), SDS-PAGE under reducing and nonreducing conditions); Physarum polycephalum [Murakami-Murofushi 1990]
- 31000 Da (1 * 31000 + 1 * 23000, SDS-PAGE, gel filtration); Physarum polycephalum [Murakami-Murofushi 2004]
- 31000 Da (1 * 31000 + 1 * 23000, the heavy and the light chain are cross-linked by disulfide bonds, SDS-PAGE); Physarum polycephalum [Murakami-Murofushi 1995]
- 31000 Da (1 * 31000 + 1 * 23000, the two chains are cross-linked by disulfide bond(s), SDS-PAGE under reducing and nonreducing conditions); Physarum polycephalum [Murakami-Murofushi 1990]
- 32000 Da; Physarum flavicomum [Henney 1983]
- 54000 Da; Physarum polycephalum [Murakami-Murofushi 1995]
- 58000 Da (x * 58000); Dictyostelium discoideum [North 1984]
- 68000 Da (gel filtration); Physarum polycephalum [Murakami-Murofushi 1990]

pH optimum:
- 1.7; Physarum polycephalum [Murakami-Murofushi 2004]
- 1.7 (hemoglobin); Physarum polycephalum [Murakami-Murofushi 1990]
- 1.7 (hydrolysis of hemoglobin); Physarum polycephalum [Murakami-Murofushi 1995]
- 2-3 (hemoglobin, azocasein); Physarum flavicomum [Henney 1983]
- 2.5 (hide powder azure); Dictyostelium discoideum [North 1984]
- 4.2 (hydrolysis of oxidized insulin B chain); Physarum polycephalum [Nishii 2003b]

pH range:
- 1.3-3 (pH 1.3: about 25% of activity maximum, pH 3.0: about 35% of activity maximum); Physarum polycephalum [Murakami-Murofushi 1990]
- 3.7-5.3 (pH 3.7: about 40% of maximal actuvity, pH 5.3: about 35% of maximal activity, hydrolysis of oxidized insulin B chain); Physarum polycephalum [Nishii 2003b]

Temperature optimum:
- 16-22 °C; Physarum polycephalum [Nishii 2003b]
- 37 °C (assay at); Physarum polycephalum [Murakami-Murofushi 1990]
- 55 °C; Physarum flavicomum [Henney 1983]

Temperature range:
- 3-30 °C (3°C: about 50% of maximal activity, 30°C: about 60% of maximal activity, hydrolysis of oxidized insulin B chain); Physarum polycephalum [Nishii 2003b]
- 50 °C (up to); Dictyostelium discoideum [North 1984]

pH stability:
- 2-3 (maximal stability); Physarum flavicomum [Henney 1983]
- 2-9 (25°C, 24 h, stable); Dictyostelium discoideum [North 1984]
- 3-6; Physarum polycephalum [Murakami-Murofushi 1990]
- 3-6 (25°C, 48 h, stable); Dictyostelium discoideum [North 1984]
- 7 (unstable); Physarum flavicomum [Henney 1983]
- 8 (37°C, 15 min, 30% loss of activity); Physarum polycephalum [Murakami-Murofushi 1990]
- 9 (37°C, 15 min, 45% loss of activity); Physarum polycephalum [Murakami-Murofushi 1990]

Thermal stability:
- 18 °C (pH 4.2, t1/2: 5 min); Physarum polycephalum [Nishii 2003b]
- 25 °C (pH 2-9, 24 h stable); Dictyostelium discoideum [North 1984]
- 25 °C (pH 3.0-6.0, 48 h, stable); Physarum polycephalum [Murakami-Murofushi 1990]
- 25 °C (pH 3.0-6.0, stable); Physarum polycephalum [Murakami-Murofushi 1995]
- 37 °C (15 min, 30% loss of activity at pH 8.0, 45% loss of activity at pH 9.0); Physarum polycephalum [Murakami-Murofushi 1990]
- 37 °C (pH 4.2, t1/2: 6 h); Physarum polycephalum [Nishii 2003b]
- 37 °C (pH 8.0, 15 min, 30% loss of activity); Physarum polycephalum [Murakami-Murofushi 1995]
- 45 °C (good stability); Physarum flavicomum [Henney 1983]

Stability:
- the active enzyme is markedly unstable due to rapid autolysis, t1/2: 5 min at 18°C, pH 4.2; Physarum polycephalum [Nishii 2003b]
- thiol reagent required for stability; Physarum flavicomum [Henney 1983]

Cloning:
- expression in Escherichia coli; Physarum polycephalum [Nishii 2003b]

Names used:
- physarolisin; Physarum polycephalum [Murakami-Murofushi 2004]
- physarolisin I (formerly called physaropepsin); Physarum polycephalum [Nishii 2009]
- physarolysin II; Physarum polycephalum [Nishii 2003b]

References:
[Murakami-Murofushi 1990] Murakami-Murofushi, K.; Takahashi, T.; Minowa, Y.; Lino, S.; Takeuchi, T.; Kitagaki-Ogawa, H.; Murofushi, H.; Takahshi, K. Purification and characterization of a novel intracellular acid proteinase from the plasmodia of a true slime mold, Physarum polycephalum (1990), J. Biol. Chem., 32, 19898-19903.
[North 1984] North, M.J.; Whyte, A. Purification and characterization of two acid proteinases from Dictyostelium discoideum (1984), J. Gen. Microbiol., 130, 123-134.
[Henney 1983] Henney, H.R.; White, H.U. Characterization of a lysosomal proteinase purified from haploid cells of Physarum flavicomum undergoing encystment (1983), Can. J. Bot., 61, 1357-1366.
[Murakami-Murofushi 1995] Murakami-Murofushi, K.; Takahashi, T.; Murofushi, H.; Takahashi, K. A novel intracellular acid proteinase from the plasmodia of a true slime mold, Physarum polycephalum (1995), Adv. Exp. Med. Biol., 362, 565-568.
[Nishii 2003a] Nishii, W.; Ueki, T.; Miyashita, R.; Kojima, M.; Kim, Y.T.; Sasaki, N.; Murakami-Murofushi, K.; Takahashi, K. Structural and enzymatic characterization of physarolisin (formerly physaropepsin) proves that it is a unique serine-carboxyl proteinase (2003), Biochem. Biophys. Res. Commun., 301, 1023-1029.
[Nishii 2003b] Nishii, W.; Kuriyama, H.; Takahashi, K. The Physarum polycephalum php gene encodes a unique cold-adapted serine-carboxyl peptidase, physarolisin II (2003), FEBS Lett., 546, 340-344.
[Murakami-Murofushi 2004] Murakami-Murofushi, K.; Nishii, W.; Takahashi, K. Physarolisin (2004), Handbook of proteolytic enzymes (Barrett, A. J. , Rawlings, N. D. , Woessner, J. F. , eds. ) Academic Press, 2, 1891-1893.
[Nishii 2009] Nishii, W.; Kubota, K.; Takahashi, K. The P1 and P1 residue specificities of physarolisin I, a serine-carboxyl peptidase from the true slime mold Physarum polycephalum (2009), Biosci. Biotechnol. Biochem., 73, 1168-1171.